Reactions and enzymes of one metabolic pathway
1. phosphate + oxaloacetate = phosphoenolpyruvate + HCO3-
   enzyme: phosphoenolpyruvate carboxylase (EC 4.1.1.31) [Escherichia coli K-12 ppc; Arabidopsis thaliana PPC1, PPC2, PPC3, PPC4]
   note: natural substrates
   ids: MetaCyc PEPCARBOX-RXN; BRENDA BR290
2. acetyl-CoA + H2O + oxaloacetate = citrate + CoA
   enzyme: citrate (Si)-synthase (EC 2.3.3.1) [Homo sapiens CS; Mus musculus Cs; Saccharomyces cerevisiae S288C CIT1, CIT3]; homocitrate synthase (EC 2.3.3.14) [Saccharomyces cerevisiae S288C LYS20, LYS21]; citrate synthase (unknown stereospecificity) (EC 2.3.3.16) [Saccharomyces cerevisiae S288C CIT2; Escherichia coli K-12 gltA, prpC; Arabidopsis thaliana CSY1, CSY2, CSY3, CSY4, CSY5; Bacillus subtilis subsp. subtilis str. 168 citZ, citA, mmgD]; citrate (Re)-synthase (EC 2.3.3.3)
   note: (pro-S)-carboxymethyl-forming (ec 2.3.3.1)   (pro-R)-carboxymethyl-forming (ec 2.3.3.3)   unknown stereospecificity (ec 2.3.3.16); The mammalian citrate synthase is located solely in the mitochondrial matrix. Citrate enters the mitochondrial matrix to react with the enzyme. Experiments done in rat liver indicate that this reaction is physiologically irreversible |CITS: [7060582]|. The reaction occurs in peroxisome in fungi |CITS: [1897942]| and plants |CITS: [15923350]| and in bacterial cytosol |CITS: [4211224]|.; natural substrates
   ids: KEGG R00351; MetaCyc CITSYN-RXN; SABIO-RK 267; BRENDA BR44118
3. 2 L-glutamate + oxidized ferredoxin = L-glutamine + 2-oxoglutarate + reduced ferredoxin + 2 H+
   enzyme: glutamate synthase (ferredoxin) (EC 1.4.7.1) [Arabidopsis thaliana GLU1, GLU2]
   note: two-step reaction (see R00256+R10086); natural substrates, generic, protein
   ids: KEGG R00021; MetaCyc GLUTAMATE-SYNTHASE-FERREDOXIN-RXN; BRENDA BR36886
4. ATP + pyruvate + phosphate = AMP + phosphoenolpyruvate + diphosphate
   enzyme: pyruvate, phosphate dikinase (EC 2.7.9.1) [Arabidopsis thaliana PPDK]
   note: multi-step reaction; natural substrates, multi-step reaction
   ids: KEGG R00206; MetaCyc PYRUVATEORTHOPHOSPHATE-DIKINASE-RXN; SABIO-RK 147; BRENDA BR48096
5. D-isocitrate + NADP+ = 2-oxoglutarate + CO2 + NADPH
   enzyme: isocitrate dehydrogenase (NADP+) (EC 1.1.1.42) [Homo sapiens IDH1, IDH2; Mus musculus Idh1, Idh2; Saccharomyces cerevisiae S288C IDP2, IDP3, IDP1; Escherichia coli K-12 icd; Arabidopsis thaliana CICDH, At5g14590, ICDH; Bacillus subtilis subsp. subtilis str. 168 icd]
   note: natural substrates
   ids: MetaCyc ISOCITDEH-RXN; SABIO-RK 14842,15247; BRENDA BS370920
6. threo-Ds-isocitrate + NAD+ = 2-oxoglutarate + CO2 + NADH
   enzyme: isocitrate-homoisocitrate dehydrogenase (EC 1.1.1.286); isocitrate dehydrogenase (NAD+) (EC 1.1.1.41) [Homo sapiens IDH3A; Mus musculus Idh3a; Saccharomyces cerevisiae S288C IDH1, IDH2; Arabidopsis thaliana IDH5, IDH6]; isocitrate dehydrogenase (NADP+) (EC 1.1.1.42) [Homo sapiens IDH1, IDH2; Mus musculus Idh1, Idh2; Saccharomyces cerevisiae S288C IDP2, IDP3, IDP1; Escherichia coli K-12 icd; Arabidopsis thaliana CICDH, At5g14590, ICDH; Bacillus subtilis subsp. subtilis str. 168 icd]
   note: natural substrates
   ids: MetaCyc ISOCITRATE-DEHYDROGENASE-NAD+-RXN; SABIO-RK 15068; BRENDA BS371189
7. citrate = cis-aconitate + H2O
   enzyme: 2-methylcitrate dehydratase (2-methyl-trans-aconitate forming) (EC 4.2.1.117); aconitate hydratase (EC 4.2.1.3) [Homo sapiens ACO1, ACO2; Mus musculus Aco1, Aco2; Saccharomyces cerevisiae S288C ACO1; Escherichia coli K-12 acnA, acnB, prpD; Arabidopsis thaliana ACO1, ACO2, ACO3; Bacillus subtilis subsp. subtilis str. 168 citB]; no enzyme assigned
   note: natural substrates
   ids: KEGG R01325; MetaCyc ACONITATEDEHYDR-RXN; SABIO-RK 268; BRENDA BR419
8. cis-aconitate + H2O = D-threo-isocitrate
   enzyme: no enzyme assigned
   note: natural substrates
   ids: MetaCyc ACONITATEHYDR-RXN
Gene names in square brackets are Swiss-Prot proteins with that EC number.

Pathway: nitrogen remobilization from senescing leaves (MetaCyc pathway; reactions matched in BKMS-react)